Combination of pathway topology and ab initio reconstructed network
Systems Biology Approach to the Dissection of the Complexity of Regulatory Networks in the S. scrofa Cardiocirculatory System. Paolo Martini, et al. Int J Mol Sci. 2013 Nov;14(11):23160-23187. PMC3856112, F7

(A) Combination of pathway topology and ab initio reconstructed network. Nodes corresponding to the Reactome pathway (core nodes) are shown in red; additional genes in the first neighborhood of the core nodes obtained from the ab initio network are shown in light blue, and miRNAs are shown in grey; (B) Portion of (A) representing the miRNAs regulating the core nodes.

Candidate Homo sapiens genes, from OCR of the figure and alias matching: VIM, BAS, ACTB, PTMA, PSPH, TBX1, FGL2, HPD, LAMA4, AATF, KCNK3, UBE4A, IGFBP2, GYG1, MDC1, ESRP2, RABEPK, DHX29, SP110, SST, MYL6, HSPB7, KCTD10, SEC31A, TPM2, CSRP2, TALDO1
